Curated chemical-gene interactions, Comparative Toxicogenomics Database
Organism: Homo sapiens

The compound results in decreased activity of protein:
- AR, ESR1, NR1H4 (PMID 25257666)

The compound results in decreased expression of protein:
- INS (PMID 17220028)

Interactions in context:
- the compound inhibits the reaction [Doxorubicin results in increased phosphorylation of MAPK1 protein] (PMID 33771646)
- the compound inhibits the reaction [Doxorubicin results in increased phosphorylation of MAPK3 protein] (PMID 33771646)
- the compound inhibits the reaction [pregna-4,17-diene-3,16-dione results in decreased activity of NR1H4 protein] (PMID 25257666)

Effects on cell and tissue processes:
- the compound promotes the reaction [Doxorubicin results in decreased cellular metabolic process], in Stomach, Cell Line, Tumor (PMID 33771646)
- [the compound co-treated with Enalapril] results in decreased regulation of blood pressure, in Cardiovascular System (PMID 17209666)
- the compound promotes the reaction [Enalapril results in decreased regulation of blood pressure], in Cardiovascular System (PMID 16331117)
- the compound results in decreased regulation of blood pressure, in Cardiovascular System (PMID 11129125)
- the compound results in increased regulation of blood pressure, in Cardiovascular System (PMID 17341540)
- the compound promotes the reaction [KNG1 protein affects vasodilation], in Forearm, Blood Vessels (PMID 12642509)

Compound: lercanidipine (MeSH C060343)
